Reaction catalysed:
- Release of a C-terminal basic amino acid, preferentially lysine
Cofactors recorded on its proteins: Zn(2+) (4)

Swiss-Prot proteins (4 in 4 organisms):
- Bos taurus (Bovine): CPN1 (Q2KJ83)
- Homo sapiens (Human): CPN1 (P15169)
- Mus musculus (Mouse): Cpn1 (Q9JJN5)
- Rattus norvegicus (Rat): Cpn1 (Q9EQV8)

This is EC 3.4.17.3, lysine carboxypeptidase.
Other names: anaphylatoxin inactivator; arginine carboxypeptidase; carboxypeptidase N; kininase I; lysine(arginine) carboxypeptidase
Class: Hydrolases (EC 3.-.-.-) > Acting on peptide bonds (peptidases) (EC 3.4.-.-) > Metallocarboxypeptidases (EC 3.4.17.-)
Comments:
- Inactivates bradykinin and anaphylatoxins in blood plasma.
- Belongs to peptidase family M14.
- Formerly EC 3.4.12.7.
